alpha-L-Rha-(1->4)-alpha-D-Glc-(1->4)-beta-D-Gal-(1->3)-GalNAc-PP-Und (cpd47208) in ModelSEED biochemistry

formula C81H133NO26P2, charge -2, mass 1598.88; SMILES CC(=O)N[C@H]1[C@@H](OP(=O)([O-])OP(=O)([O-])OC/C=C(/C)CC/C=C(/C)CC/C=C(/C)CC/C=C(/C)CC/C=C(/C)CC/C=C(/C)CC/C=C(/C)CC/C=C(/C)CC/C=C(\C)CC/C=C(\C)CCC=C(C)C)O[C@H](CO)[C@H](O)[C@@H]1O[C@@H]1O[C@H](CO)[C@H](O[C@H]2O[C@H](CO)[C@@H](O[C@@H]3O[C@@H](C)[C@H](O)[C@@H](O)[C@H]3O)[C@H](O)[C@H]2O)[C@H](O)[C@H]1O; InChIKey ACVPREYDYFLWHU-SZRKWIQFSA-L

Synonyms: alpha-L-rhamnosyl-(1->4)-alpha-D-glucosyl-[1->4]-beta-D-galactosyl-[1->3]-N-acetyl-alpha-D-galactosamine-diphospho-ditrans,octacis-undecaprenol

MetaCyc CPD-24106

Formed in:
- dTDP-rhamnose + alpha-D-Glcl-(1->4)-beta-D-Gal-(1->3)-alpha-D-GalNAc-diphospho-ditrans,octacis-undecaprenol <=> H+ + dTDP + alpha-L-Rha-(1->4)-alpha-D-Glc-(1->4)-beta-D-Gal-(1->3)-GalNAc-PP-Und (rxn58811)
Consumed in:
- UDP-GalNAc + alpha-L-Rha-(1->4)-alpha-D-Glc-(1->4)-beta-D-Gal-(1->3)-GalNAc-PP-Und <=> UDP + H+ + beta-D-GalNAc-(1->3)-alpha-L-Rha-(1->4)-alpha-D-Glc-(1->4)-beta-D-Gal-(1->3)-GalNAc-PP-Und (rxn59855)